MNXR187569: reaction in the MetaNetX namespace

Reaction: Proteins-with-N-terminal-L-arginine (MNXM1091393) + H2O (WATER) = H(+) (MNXM1) + N-Terminal amino acid (MNXM729030) + L-arginine (MNXM739527)
Mass and charge balanced.
Compounds:
- Proteins-with-N-terminal-L-arginine (MNXM1091393; seedM:cpd36367), C8H17N5O2*2, charge 2, SMILES [*]C(=O)[C@H]([*])NC(=O)[C@@H]([NH3+])CCCNC(N)=[NH2+]
- H2O (WATER; mnx:WATER), H2O, charge 0, SMILES [H]O[H]
- H(+) (MNXM1; mnx:PROTON), H, charge 1, SMILES [H+]
- N-Terminal amino acid (MNXM729030; keggC:C01076), C2H3NO*2, charge 0, SMILES [*]C(=O)[C@H]([*])N
- L-arginine (MNXM739527; chebi:32682), C6H15N4O2, charge 1, SMILES NC(=[NH2+])NCCC[C@H]([NH3+])C(=O)[O-]

The same reaction in each source database:
- ModelSEED rxn47661: H2O + Proteins-with-N-terminal-L-arginine = L-Arginine + N-Terminal amino acid
